Reactions and enzymes of one metabolic pathway
1. L-tyrosine = tyramine + CO2
   enzyme: tyrosine decarboxylase (EC 4.1.1.25) [Arabidopsis thaliana TYRDC]; aromatic-L-amino-acid decarboxylase (EC 4.1.1.28) [Homo sapiens DDC; Mus musculus Ddc]
   note: natural substrates
   ids: KEGG R00736; MetaCyc TYROSINE-DECARBOXYLASE-RXN; SABIO-RK 1099; BRENDA BR286
2. 4-hydroxyphenylacetaldehyde + NADH = 4-hydroxyphenylethyl alcohol + NAD+
   enzyme: alcohol dehydrogenase (EC 1.1.1.1) [Homo sapiens ADH1A, ADH1B, ADH1C, ADH6, ADH7, ADH5; Mus musculus Adh1, Adh7, Adh5; Saccharomyces cerevisiae S288C ADH1, ADH2, ADH3, ADH4, ADH5, SFA1; Escherichia coli K-12 yiaY, adhE, adhP, eutG, frmA; Arabidopsis thaliana ADH1, At1g22430, At1g22440, At1g32780, At1g64710, At4g22110, At5g24760, At5g42250, ADH2]; aldose reductase (EC 1.1.1.21) [Homo sapiens AKR1B1; Mus musculus Akr1b7, Akr1b8, Akr1b1; Saccharomyces cerevisiae S288C GRE3]; aryl-alcohol dehydrogenase (EC 1.1.1.90) [Homo sapiens ADH1B, ADH1C]
   note: natural substrates
   ids: KEGG R04304; MetaCyc RXN3O-4113; BRENDA BS187748_WOP
3. UDP-glucose + 4-hydroxyphenylethanol = UDP + 4-hydroxyphenylethyl beta-D-glucoside
   enzyme:  (EC 2.4.1); phenol beta-glucosyltransferase (EC 2.4.1.35)
   note: natural substrates
   ids: KEGG R05083; MetaCyc RXN-12370; BRENDA BS322677
4. tyramine + H2O + O2 = 4-hydroxyphenylethanal + NH3 + H2O2
   enzyme:  (EC 1.4.3); putrescine oxidase (EC 1.4.3.10); primary-amine oxidase (EC 1.4.3.21) [Homo sapiens AOC2, AOC3, MAOA, MAOB; Mus musculus Aoc2, Aoc3, Maoa, Maob; Escherichia coli K-12 tynA; Arabidopsis thaliana At1g31672, AO1, CuAOalpha2, CuAOalpha3, CuAOgamma1, CuAOgamma2, CuAOzeta]; diamine oxidase (EC 1.4.3.22) [Homo sapiens AOC1; Mus musculus Aoc1]; monoamine oxidase (EC 1.4.3.4) [Homo sapiens MAOA, MAOB; Mus musculus Maoa, Maob]; aralkylamine dehydrogenase (azurin) (EC 1.4.9.2)
   note: natural substrates
   ids: KEGG R02382; MetaCyc RXN-5821; SABIO-RK 2326; BRENDA BS259130
Gene names in square brackets are Swiss-Prot proteins with that EC number.

Pathway: salidroside biosynthesis (MetaCyc pathway; reactions matched in BKMS-react)